Curated chemical-gene interactions, Comparative Toxicogenomics Database
Organism: Rattus norvegicus

The compound binds to protein:
- Ahr (PMID 19853001)

The compound binds to promoter:
- Cyp1a1 (PMID 19853001)

The compound results in increased activity of protein:
- Cyp1a2 (PMID 15720787)

Interactions in context:
- 2-methyl-2H-pyrazole-3-carboxylic acid (2-methyl-4-o-tolylazophenyl)amide inhibits the reaction [the compound binds to AHR protein] (PMID 19853001)
- the compound inhibits the reaction [Tetrachlorodibenzodioxin binds to AHR protein] (PMID 19853001)
- W 7 inhibits the reaction [the compound binds to AHR protein] (PMID 19853001)
- CYP1A protein affects the metabolism of the compound (PMID 15974075)
- 2-methyl-2H-pyrazole-3-carboxylic acid (2-methyl-4-o-tolylazophenyl)amide inhibits the reaction [the compound binds to CYP1A1 promoter] (PMID 19853001)
- W 7 inhibits the reaction [the compound binds to CYP1A1 promoter] (PMID 19853001)
- the compound promotes the reaction [CYP1A2 protein affects the metabolism of Theophylline] (PMID 15720787)

Effects on cell and tissue processes:
- the compound results in increased activation of protein kinase A activity, in Colon, Intestinal Mucosa (PMID 18187619)
- the compound results in increased cAMP biosynthetic process, in Colon, Intestinal Mucosa (PMID 18187619)
- [1-Methyl-3-isobutylxanthine co-treated with Colforsin] inhibits the reaction [the compound results in increased positive regulation of potassium ion export across plasma membrane], in Colon, Intestinal Mucosa (PMID 18187619)
- 6-cyano-4-(N-ethylsulfonyl-N-methylamino)-3-hydroxy-2,2-dimethylchromane inhibits the reaction [the compound results in increased positive regulation of potassium ion export across plasma membrane], in Colon, Intestinal Mucosa (PMID 18187619)
- barium chloride inhibits the reaction [the compound results in increased positive regulation of potassium ion export across plasma membrane], in Colon, Intestinal Mucosa (PMID 18187619)
- Clotrimazole inhibits the reaction [the compound results in increased positive regulation of potassium ion export across plasma membrane], in Colon, Intestinal Mucosa (PMID 18187619)
- the compound inhibits the reaction [[1-Methyl-3-isobutylxanthine co-treated with Colforsin] results in increased positive regulation of potassium ion export across plasma membrane], in Colon, Intestinal Mucosa (PMID 18187619)
- the compound promotes the reaction [Nystatin results in increased positive regulation of potassium ion export across plasma membrane], in Colon, Intestinal Mucosa (PMID 18187619)
- the compound results in increased positive regulation of potassium ion export across plasma membrane, in Colon, Intestinal Mucosa (PMID 18187619)
- the compound results in increased positive regulation of prostaglandin biosynthetic process, in Colon, Intestinal Mucosa (PMID 18187619)
- [the compound results in increased positive regulation of prostaglandin biosynthetic process] which results in increased chemical synthesis of Dinoprostone, in Colon, Intestinal Mucosa (PMID 18187619)
- 5-nitro-2-(3-phenylpropylamino)benzoic acid inhibits the reaction [the compound results in increased positive regulation of voltage-gated chloride channel activity], in Colon, Intestinal Mucosa (PMID 18187619)
- fenamic acid inhibits the reaction [the compound results in increased positive regulation of voltage-gated chloride channel activity], in Colon, Intestinal Mucosa (PMID 18187619)
- Glyburide inhibits the reaction [the compound results in increased positive regulation of voltage-gated chloride channel activity], in Colon, Intestinal Mucosa (PMID 18187619)
- the compound results in increased positive regulation of voltage-gated chloride channel activity, in Colon, Intestinal Mucosa (PMID 18187619)
- [1-Methyl-3-isobutylxanthine co-treated with Colforsin] inhibits the reaction [the compound results in increased transepithelial chloride transport], in Colon, Intestinal Mucosa (PMID 18187619)
- 5-nitro-2-(3-phenylpropylamino)benzoic acid inhibits the reaction [the compound results in increased transepithelial chloride transport], in Colon, Intestinal Mucosa (PMID 18187619)
- Bumetanide inhibits the reaction [the compound results in increased transepithelial chloride transport], in Colon, Intestinal Mucosa (PMID 18187619)
- Chlorides deficiency inhibits the reaction [the compound results in increased transepithelial chloride transport], in Colon, Intestinal Mucosa (PMID 18187619)
- Colforsin inhibits the reaction [Indomethacin inhibits the reaction [the compound results in increased transepithelial chloride transport]], in Colon, Intestinal Mucosa (PMID 18187619)
- Colforsin promotes the reaction [the compound results in increased transepithelial chloride transport], in Colon, Intestinal Mucosa (PMID 18187619)
- fenamic acid inhibits the reaction [the compound results in increased transepithelial chloride transport], in Colon, Intestinal Mucosa (PMID 18187619)
- Glyburide inhibits the reaction [the compound results in increased transepithelial chloride transport], in Colon, Intestinal Mucosa (PMID 18187619)
- Indomethacin inhibits the reaction [the compound results in increased transepithelial chloride transport], in Colon, Intestinal Mucosa (PMID 18187619)
- N-(2-(4-bromocinnamylamino)ethyl)-5-isoquinolinesulfonamide inhibits the reaction [the compound results in increased transepithelial chloride transport], in Colon, Intestinal Mucosa (PMID 18187619)
- RMI 12330A inhibits the reaction [the compound results in increased transepithelial chloride transport], in Colon, Intestinal Mucosa (PMID 18187619)
- the compound inhibits the reaction [[1-Methyl-3-isobutylxanthine co-treated with Colforsin] results in increased transepithelial chloride transport], in Colon, Intestinal Mucosa (PMID 18187619)
- the compound results in increased transepithelial chloride transport, in Colon, Intestinal Mucosa (PMID 18187619)
- Tetrodotoxin inhibits the reaction [the compound results in increased transepithelial chloride transport], in Colon, Intestinal Mucosa (PMID 18187619)

Compound: rutecarpine (MeSH C028632)
